Text mining of the figure suggests these Homo sapiens genes: LYST, CHRDL1, PTPRF

Caption: Regulatory network of predicted flavonoid biosynthesis in Lv and Bai. PAL, phenylalanine ammonia-lyase; C4H, trans-cinnamate 4-hydroxylase; 4CL, 4-coumarate: CoA ligase; CHS, chalcone synthase; CHI, chalcone isomerase; F3H, flavanone 3-hydroxylase; F3’H, flavonoid 3′-hydroxylase; DFR, dihydroflavonol 4-reductase; FLS, flavonol synthesis; LDOX, leucoanthocyanidin dioxygenase; UFGT, UDP glucose-flavonoid 3-O-glcosyl-transferase; LAR, leucocyanidin reductase; ANR, anthocyanidin reductase
Paper: Metabolome and transcriptome analyses reveal chlorophyll and anthocyanin metabolism pathway associated with cucumber fruit skin color. Min Wang, et al. BMC Plant Biol. 2020;20:386. PMC7444041, F7
Pathway figure: Regulatory network of predicted flavonoid biosynthesis in Lv and Bai
